PYCR1: innate immunity interactions
Curated in InnateDB. Organism: Homo sapiens.

BMI1 physically associates with PYCR1 (physical association). coimmunoprecipitation, epithelial cell, prostate gland, PMID 24457600
RNF2 (RING1B) physically associates with PYCR1 (physical association). anti bait coimmunoprecipitation, epithelial cell, prostate gland, PMID 24457600
SUZ12 physically associates with PYCR1 (physical association). anti bait coimmunoprecipitation, epithelial cell, prostate gland, PMID 24457600